questin reductase
KEGG ortholog K28759
Symbol: gedF
EC: 1.1.1.443
